Reaction: NADP(+) + Chlorophyllide a = Divinyl chlorophyllide a + NADPH
Not balanced or not checked.
Compounds:
- NADP(+) (MNXM5; chebi:58349), C21H25N7O17P3, charge -3, SMILES NC(=O)C1=CC=C[N+]([C@@H]2O[C@H](COP(=O)([O-])OP(=O)([O-])OC[C@H]3O[C@@H](N4C=NC5=C4N=CN=C5N)[C@H](OP(=O)([O-])[O-])[C@@H]3O)[C@@H](O)[C@H]2O)=C1
- Chlorophyllide a (MNXM735405; biggM:chlld)
- Divinyl chlorophyllide a (MNXM726240; biggM:dvchlda)
- NADPH (MNXM738702; chebi:57783), C21H26N7O17P3, charge -4, SMILES NC(=O)C1=CN([C@@H]2O[C@H](COP(=O)([O-])OP(=O)([O-])OC[C@H]3O[C@@H](N4C=NC5=C4N=CN=C5N)[C@H](OP(=O)([O-])[O-])[C@@H]3O)[C@@H](O)[C@H]2O)C=CC1

The same reaction in each source database:
- BiGG: Chlorophyllide a + Nicotinamide adenine dinucleotide phosphate = Divinyl chlorophyllide a + H+ + Nicotinamide adenine dinucleotide phosphate - reduced

Names: Divinyl chlorophyllide vinyl-reductase; 3,8-divinyl protochlorophyllide a 8-vinyl-reductase (NADPH)
EC numbers: 1.3.1.75 (3,8-divinyl protochlorophyllide a 8-vinyl-reductase (NADPH))
Source identifiers: BiGG DVCHLDR
MetaNetX MNXR153411
